Reaction: N(5)-hydroxy-L-ornithine (MNXM6354) + H2O (WATER) = O2 (MNXM735438) + L-ornithine (MNXM741175)
Not balanced or not checked.
Compounds:
- N(5)-hydroxy-L-ornithine (MNXM6354; chebi:78275), C5H12N2O3, charge 0, SMILES [NH3+][C@@H](CCCNO)C(=O)[O-]
- H2O (WATER; mnx:WATER), H2O, charge 0, SMILES [H]O[H]
- O2 (MNXM735438; chebi:15379), O2, charge 0, SMILES O=O
- L-ornithine (MNXM741175; chebi:46911), C5H13N2O2, charge 1, SMILES [NH3+]CCC[C@H]([NH3+])C(=O)[O-]

The same reaction in each source database:
- ModelSEED: O2 + Ornithine + H+ = H2O + N5-hydroxy-L-ornithine

Names: RXN-11128.c

Source identifiers: ModelSEED rxn21419
MetaNetX MNXR175926
